iodo-alpha-bungarotoxin
Rattus norvegicus, Comparative Toxicogenomics Database, MeSH C027724

Iodo-alpha-bungarotoxin binds to protein:
- Chrna7 (PMID 19448648)

Interactions in context:
- 3-(2,4-dimethoxybenzylidene)anabaseine inhibits the reaction [iodo-alpha-bungarotoxin binds to CHRNA7 protein] (PMID 19448648)
- A 85380 inhibits the reaction [iodo-alpha-bungarotoxin binds to CHRNA7 protein] (PMID 19448648)
- Acetylcholine affects the reaction [iodo-alpha-bungarotoxin binds to CHRNA7 protein] (PMID 19448648)
- anabaseine inhibits the reaction [iodo-alpha-bungarotoxin binds to CHRNA7 protein] (PMID 19448648)
- anatoxin a inhibits the reaction [iodo-alpha-bungarotoxin binds to CHRNA7 protein] (PMID 19448648)
- Carbachol affects the reaction [iodo-alpha-bungarotoxin binds to CHRNA7 protein] (PMID 19448648)
- Choline affects the reaction [iodo-alpha-bungarotoxin binds to CHRNA7 protein] (PMID 19448648)
- cytisine inhibits the reaction [iodo-alpha-bungarotoxin binds to CHRNA7 protein] (PMID 19448648)
- Dihydro-beta-Erythroidine affects the reaction [iodo-alpha-bungarotoxin binds to CHRNA7 protein] (PMID 19448648)
- epibatidine inhibits the reaction [iodo-alpha-bungarotoxin binds to CHRNA7 protein] (PMID 19448648)
- methyllycaconitine inhibits the reaction [iodo-alpha-bungarotoxin binds to CHRNA7 protein] (PMID 19448648)
- Nicotine inhibits the reaction [iodo-alpha-bungarotoxin binds to CHRNA7 protein] (PMID 19448648)
